# CDK group

Organism: Drosophila melanogaster
Source: Phospho.ELM

Substrates and sites (1):
- Lam (Lamin): S42 PPSTHSQTASSPLSPTRHSRV; PMID 9013881
